MNXR174673: Mg2+-ATPase

Reaction: H(+) [side 1] + 2-dodecanoyl-sn-glycero-3-phospho-(1'-sn-glycerol) [side 2] + ADP [side 1] + phosphate [side 1] = 2-dodecanoyl-sn-glycero-3-phospho-(1'-sn-glycerol) [side 1] + ATP [side 1] + H2O [side 1]
Mass and charge balanced. Transport between compartments.
Compounds:
- H(+) (MNXM1; mnx:PROTON), H, charge 1, SMILES [H+]
- 2-dodecanoyl-sn-glycero-3-phospho-(1'-sn-glycerol) (MNXM34738; slm:000046410), C18H36O9P, charge -1, SMILES CCCCCCCCCCCC(=O)O[C@H](CO)COP(=O)([O-])OC[C@@H](O)CO
- ADP (MNXM40333; chebi:456216), C10H12N5O10P2, charge -3, SMILES NC1=NC=NC2=C1N=CN2[C@@H]1O[C@H](COP(=O)([O-])OP(=O)([O-])[O-])[C@@H](O)[C@H]1O
- phosphate (MNXM9; chebi:43474), HO4P, charge -2, SMILES [H]OP(=O)([O-])[O-]
- ATP (MNXM3; chebi:30616), C10H12N5O13P3, charge -4, SMILES NC1=NC=NC2=C1N=CN2[C@@H]1O[C@H](COP(=O)([O-])OP(=O)([O-])OP(=O)([O-])[O-])[C@@H](O)[C@H]1O
- H2O (WATER; mnx:WATER), H2O, charge 0, SMILES [H]O[H]
EC numbers: 3.6.3.1 (Transferred entry: 7.6.2.1)

The same reaction in each source database:
- ModelSEED rxn18347 (Mg2+-ATPase; 3.6.3.1-RXN.ce.metaexp.CPD0-2207_CPD0-2207; ATP phosphohydrolase (phospholipid-flipping); aminophospholipid-transporting ATPase; flippase; phospholipid-translocating ATPase): H2O [inside] + ATP [inside] + 2-12:0-lysoPG [inside] = ADP [inside] + Phosphate [inside] + H+ [inside] + 2-12:0-lysoPG [outside]
